MNXR174641: Mg2+-ATPase

Reaction: H(+) (MNXM1) [side 1] + PE(20:1(11Z)/18:3(9Z,12Z,15Z)) (MNXM32606) [side 2] + ADP (MNXM40333) [side 1] + phosphate (MNXM9) [side 1] = PE(20:1(11Z)/18:3(9Z,12Z,15Z)) (MNXM32606) [side 1] + ATP (MNXM3) [side 1] + H2O (WATER) [side 1]
Mass and charge balanced. Transport between compartments.
Compounds:
- H(+) (MNXM1; mnx:PROTON), H, charge 1, SMILES [H+]
- PE(20:1(11Z)/18:3(9Z,12Z,15Z)) (MNXM32606; chebi:170653), C43H78NO8P, charge 0, SMILES CC/C=C\C/C=C\C/C=C\CCCCCCCC(=O)O[C@H](COC(=O)CCCCCCCCC/C=C\CCCCCCCC)COP(=O)(O)OCCN
- ADP (MNXM40333; chebi:456216), C10H12N5O10P2, charge -3, SMILES NC1=NC=NC2=C1N=CN2[C@@H]1O[C@H](COP(=O)([O-])OP(=O)([O-])[O-])[C@@H](O)[C@H]1O
- phosphate (MNXM9; chebi:43474), HO4P, charge -2, SMILES [H]OP(=O)([O-])[O-]
- ATP (MNXM3; chebi:30616), C10H12N5O13P3, charge -4, SMILES NC1=NC=NC2=C1N=CN2[C@@H]1O[C@H](COP(=O)([O-])OP(=O)([O-])OP(=O)([O-])[O-])[C@@H](O)[C@H]1O
- H2O (WATER; mnx:WATER), H2O, charge 0, SMILES [H]O[H]
EC numbers: 3.6.3.1 (Transferred entry: 7.6.2.1)

The same reaction in each source database:
- ModelSEED rxn18314 (Mg2+-ATPase; 3.6.3.1-RXN.ce.metaexp.CPD-8386_CPD-8386; ATP phosphohydrolase (phospholipid-flipping); aminophospholipid-transporting ATPase; flippase; phospholipid-translocating ATPase): H2O [inside] + ATP [inside] + 1-(11Z-eicosenoyl)-2-(9Z,12Z,15Z-octadecatrienoyl)-sn-glycero-3-phosphoethanolamine [inside] = ADP [inside] + Phosphate [inside] + H+ [inside] + 1-(11Z-eicosenoyl)-2-(9Z,12Z,15Z-octadecatrienoyl)-sn-glycero-3-phosphoethanolamine [outside]
